Organism: Caenorhabditis elegans

Sub-pathway: GDP-L-fucose from GDP-alpha-D-mannose
Step 1 of 2: GDP-mannose 4,6 dehydratase 1, gene bre-1, UniProt Q18801, EC 4.2.1.47
  GDP-alpha-D-mannose = GDP-4-dehydro-alpha-D-rhamnose + H2O [RHEA:23820] PMID:16650000
  Cofactors: NADP(+)
  Function: Catalyzes the conversion of GDP-D-mannose to GDP-4-dehydro-6-deoxy-D-mannose (PubMed:16650000). Involved in susceptibility to pore-forming crystal toxins in conjunction with bre-2, bre-3, bre-4, and bre-5 (PubMed:10924467, PubMed:17135259, PubMed:17482642). Involved in susceptibility to the nematotoxic C.cinerea galectin Cgl2, likely by contributing to the synthesis of N-glycans to which Cgl2 binds (PubMed:20062796). Has a role in determining brood size (PubMed:10924467).
Step 1 of 2: GDP-mannose 4,6 dehydratase 2, gene gmd-2, UniProt O45583, EC 4.2.1.47
  GDP-alpha-D-mannose = GDP-4-dehydro-alpha-D-rhamnose + H2O [RHEA:23820] PMID:16650000
  Cofactors: NADP(+)
  Evidence for the pathway: experimental (PMID:16650000)
Step 2 of 2: GDP-L-fucose synthase, gene ger-1, UniProt G5EER4, EC 1.1.1.271
  GDP-beta-L-fucose + NADP(+) = GDP-4-dehydro-alpha-D-rhamnose + NADPH + H(+) [RHEA:18885] PMID:16650000
  Evidence for the pathway: experimental (PMID:16650000)

Pathway: GDP-L-fucose biosynthesis via de novo pathway (nucleotide-sugar biosynthesis) in Caenorhabditis elegans.
